MNXR205502: reaction in the MetaNetX namespace

Reaction: NADH + (2E,4Z)-decadienoyl-CoA + H(+) = (3E)-decenoyl-CoA + NAD(+)
Mass and charge balanced.

The same reaction in each source database:
- VMH HMR_3296: h + Nicotinamide adenine dinucleotide - reduced + 2,4-decadienoylcoa => Nicotinamide adenine dinucleotide + 3-decenoylcoa
- VMH HMR_3322: h + Nicotinamide adenine dinucleotide - reduced + 2,4-decadienoylcoa => Nicotinamide adenine dinucleotide + 3-decenoylcoa
